Complex: PRC1.6a complex
Species: Homo sapiens
Database: CORUM
Description: PCGF6 target genes were enriched for phenotype like abnormal vaginal opening/morphology in mice.
Functions: regulation of DNA-templated transcription; PRC1 complex
Cell line: 293T-REx cells
Purification: cosedimentation through density gradient; tandem affinity purification
Reference: PMID 22325352

Subunits (13):
- RNF2 (ring finger protein 2): E3 ubiquitin-protein ligase RING2
- TFDP1 (transcription factor Dp-1): Transcription factor Dp-1
- PCGF6 (polycomb group ring finger 6): Polycomb group RING finger protein 6
- RYBP (RING1 and YY1 binding protein): RING1 and YY1-binding protein
- CBX3 (chromobox 3): Chromobox protein homolog 3
- E2F6 (E2F transcription factor 6): Transcription factor E2F6
- MGA (MAX dimerization protein MGA): MAX gene-associated protein
- RING1 (ring finger protein 1): E3 ubiquitin-protein ligase RING1
- MAX (MYC associated transcriptional regulator X): Protein max
- HDAC2 (histone deacetylase 2): Histone deacetylase 2
- HDAC1 (histone deacetylase 1): Histone deacetylase 1
- L3MBTL2 (L3MBTL histone methyl-lysine binding protein 2): Lethal(3)malignant brain tumor-like protein 2
- WDR5 (WD repeat domain 5): WD repeat-containing protein 5
